LCT-AS1 (Homo sapiens): relations recorded in Comparative Toxicogenomics Database

LCT-AS1 is affected by S-(1,2-dichlorovinyl)-L-cysteine [PMID 35811015]; lipopolysaccharide [PMID 35811015].